MNXR196398: dapdiamide synthase

Reaction: N-3-(R,R)-epoxysuccinamoyl-(S)-2,3-diaminopropanoate (MNXM1368597) + L-valine (MNXM199) + ATP (MNXM3) = N-(R,R)-3-epoxysuccinamoyl-(S)-2,3-diaminopropanoyl-L-valine (MNXM1368645) + H(+) (MNXM1) + ADP (MNXM40333) + phosphate (MNXM9)
Mass and charge balanced.
EC numbers: 6.3.2.47 (dapdiamide synthase)

The same reaction in each source database:
- MetaCyc RXN-16991: N-3-(R,R)-epoxysuccinamoyl-(S)-2,3-diaminopropanoate + L-valine + ATP => N-(R,R)-3-epoxysuccinamoyl-(S)-2,3-diaminopropanoyl-L-valine + ADP + phosphate + H+
- ModelSEED rxn43732: ATP + L-Valine + N-3-(R,R)-epoxysuccinamoyl-(S)-2,3-diaminopropanoate = ADP + Phosphate + H+ + CB-25-I
